Biosynthesis of siderophore group nonribosomal peptides (PW000760, pae01053)

Organism: Pseudomonas aeruginosa PAO1
Source: PAMDB

Proteins
Ferric enterobactin transport ATP-binding protein fepC (fepC, PA4158); Ferric enterobactin transport system permease protein fepD (fepD, PA4160); Ferric enterobactin transport system permease protein fepG (fepG, PA4161); Ferrienterobactin receptor (fepA, PA2688); Ferrienterobactin-binding periplasmic protein (fepB, PA4159)

Metabolites
ADP; Adenosine monophosphate; Adenosine triphosphate; Chorismate; Fe3+; Ferric enterobactin; Hydrogen ion; Iron; L-Serine; NAD; NADH; Pyrophosphate; Pyruvic acid; Sodium; Water